avenacin biosynthesis, initial reactions

Source: MetaCyc pathway diagram

Identifier: PWY-6115

Processes:
1. (3S)-2,3-epoxy-2,3-dihydrosqualene => β-amyrin
   catalysed by: β-amyrin synthase; δ-amyrin synthase; RsM2; α/β-amyrin synthase; glutinol synthase; triterpene synthase; α-amyrin synthase / β-amyrin synthase; bAS1; taraxerol synthase; friedelin synthase; lupeol/lupan-3β,20-diol synthase; RsM1
2. (3S)-2,3-epoxy-2,3-dihydrosqualene => cycloartenol
   catalysed by: cycloartenol synthase; CAS1; AsCS1
